predicted ring 1,2-epoxyphenylacetyl-CoA isomerase (oxepin-CoA forming)

Organism: Escherichia coli K-12

Subunits
Probable enoyl-CoA hydratase paaG (paaG, UniProt P77467), 6 copies, EC 5.3.3.18. Involved in catalytic activity. Could possibly oxidize fatty acids using specific components.
2,3-dehydroadipyl-CoA hydratase (paaF, UniProt P76082), 6 copies, EC 4.2.1.17. Catalyzes the reversible conversion of enzymatically produced 2,3-dehydroadipyl-CoA into 3-hydroxyadipyl-CoA.

Reactions catalysed
2-(1,2-Epoxy-1,2-dihydrophenyl)acetyl-CoA => 2-Oxepin-2(3H)-ylideneacetyl-CoA